Organism: Mesoplasma florum (strain ATCC 33453 / NBRC 100688 / NCTC 11704 / L1) (Acholeplasma florum)

Sub-pathway: L-seryl-tRNA(Sec) from L-serine and tRNA(Sec)
Step 1 of 1: Serine--tRNA ligase, gene serS (Mfl017), UniProt Q6F2A0, EC 6.1.1.11
  tRNA(Ser) + L-serine + ATP = L-seryl-tRNA(Ser) + AMP + diphosphate + H(+) [RHEA:12292]
  tRNA(Sec) + L-serine + ATP = L-seryl-tRNA(Sec) + AMP + diphosphate + H(+) [RHEA:42580]
  Location: Cytoplasm
  Function: Catalyzes the attachment of serine to tRNA(Ser). Is also able to aminoacylate tRNA(Sec) with serine, to form the misacylated tRNA L-seryl-tRNA(Sec), which will be further converted into selenocysteinyl-tRNA(Sec).
  Evidence for the pathway: by sequence model

Pathway: selenocysteinyl-tRNA(Sec) biosynthesis (aminoacyl-trna biosynthesis) in Mesoplasma florum (strain ATCC 33453 / NBRC 100688 / NCTC 11704 / L1) (Acholeplasma florum).
